microRNAs associated with the pathogenesis and their role in regulating various signaling pathways during Mycobacterium tuberculosis infection
microRNAs associated with the pathogenesis and their role in regulating various signaling pathways during Mycobacterium tuberculosis infection. Kusuma Sai Davuluri, et al. Front Cell Infect Microbiol. 2022;12:1009901. PMC9647626, F2

Major miRNAs that regulate apoptosis effectors are shown in the diagram in the yellow box. FasR, Fas Receptor; FADD, Fas-associated death domain protein. miRNAs regulate the major cascades of autophagy. The action of miRNAs involved in the regulation of key members of autophagy cascades; repression/activation of mRNA are shown in the nucleus. mTORC1 induces and regulates the autophagy by miRNAs. AMPK-mTORC1 lies at the heart of regulation of autophagy by integrating numerous stimuli and pathways into a signal for the starting point of autophagy. In addition, ER stress and ROS regulate autophagy independently of the AMPK-mTORC1 pathway. In TNF-α-induced necroptosis, the engagement of TNFR1 recruits Complex I (composed of TRADD, TRAF2). This complex promotes the NF-κB activation and promotes cell survival and inhibits apoptosis. When growth factor receptors are activated, the class I PI3K complex and a small GTPase, Ras, are activated, which activate the PI3K-PKD1-AKT and Ras-Raf-1-MEK1/2-ERK1/2 pathways, respectively. Both AKT and ERK1/2 phosphorylate and inhibit tuberous sclerosis complex, thereby stabilizing Ras homolog, which activates mTORC1, resulting in autophagy inhibition. JNK1-mediated Bcl-2 phosphorylation reduces the binding activity of Bcl-2 and Bcl-xL to initiate autophagy, which promotes cell survival. TLR signaling and miRNAs form a complex network. TLR recruits adaptor proteins and activates downstream signaling cascades that activate the NF-κB signaling pathway and the MAPK signaling pathway in response to specific microbial recognition. This activation causes inflammatory mediators and miRNA genes to be expressed.

Text mining of the figure suggests these Homo sapiens genes: TLR1, TLR2, TLR6, MYD88, MAL, TRAF6, MIR422A, MIR2861, TGFA, EGF, MIR3134, MIR1183, TNF, STAT3, BCL2, MTOR, FADD
